PRKAR2A
Organism: Homo sapiens
Identifier: P13861
Protein name: cAMP-dependent protein kinase type II-alpha regulatory subunit

Regulation collected from pathway and interaction resources:
- PRKAR2A (cAMP-dependent protein kinase type II-alpha regulatory subunit) activates PRKAR2A [DIP, HINT, HPRD, HPRD-phos, NetPath, SIGNOR, iPTMnet; PMID 7929081, 11985580, 17081989, 20708017, 27102985, 28572639, 31182485, 18452278, 18669648, 19664995, 20068231, 20166139, 20230923, 6293815, 11823486, 12672969, 14966294]
- PRKACA (cAMP-dependent protein kinase catalytic subunit alpha) acts on PRKAR2A [BioGRID, HINT, HPRD, PhosphoSite, phosphoELM; PMID 36827795, 24605759, 32707033, 35271311, 36890145]
- PRKAR2B (cAMP-dependent protein kinase type II-beta regulatory subunit) acts on PRKAR2A [Cui2007, HINT, PhosphoSite, Wang; PMID 26496610, 33961781, 11263724, 6293815]
- CDK1 (Cyclin-dependent kinase 1) activates PRKAR2A [BioGRID, HINT, Wang; PMID 1918018, 9852131, 32707033]
- PJA2 (E3 ubiquitin-protein ligase Praja-2) inhibits PRKAR2A [HINT, SIGNOR; PMID 21423175, 24083380]
- GSK3A (Glycogen synthase kinase-3 alpha) acts on PRKAR2A [PhosphoPoint, PhosphoSite; PMID 6293815]
- GSK3B (Glycogen synthase kinase-3 beta) acts on PRKAR2A [PhosphoPoint, PhosphoSite; PMID 6293815]
- PDE4DIP (Myomegalin) activates PRKAR2A [SIGNOR; PMID 21569246]
- PPP3CA (Protein phosphatase 3 catalytic subunit alpha) acts on PRKAR2A [DEPOD; PMID 9660947]
- PPP3CB (Serine/threonine-protein phosphatase 2B catalytic subunit beta isoform) acts on PRKAR2A [DEPOD; PMID 9660947]
- PPP3CC (Serine/threonine-protein phosphatase 2B catalytic subunit gamma isoform) acts on PRKAR2A [DEPOD; PMID 9660947]
- PRKX (cAMP-dependent protein kinase catalytic subunit PRKX) acts on PRKAR2A [HPRD, PhosphoPoint, PhosphoSite, phosphoELM; PMID 10026146]
- RET (Proto-oncogene tyrosine-protein kinase receptor Ret) acts on PRKAR2A [HPRD, PhosphoPoint; PMID 11886862]
- Signalling regulators without a cited paper, each activates PRKAR2A: CAMP [Cui2007, Wang]; CCNB1, CD2, CD247, NPY4R, PPP2R5D, RAPGEF5 [Wang]
- Signalling regulators without a cited paper, each acts on PRKAR2A: PRKY [HPRD, PhosphoSite, phosphoELM]
- Phosphorylation at Ser48 by GSK3A [KEA; PMID 6293815]; GSK3B [KEA; PMID 6293815]
- Phosphorylation at Ser99 by PRKAR2A [HPRD, KEA, PhosphoSite, SIGNOR, phosphoELM; PMID 18452278, 18669648, 19664995, 20068231, 20166139, 20230923, 6293815]; PRKAR2B [KEA; PMID 11263724, 6293815]; PRKACA [HPRD, PhosphoSite, phosphoELM]; PRKX [HPRD, PhosphoSite, phosphoELM]; PRKY [HPRD, PhosphoSite, phosphoELM]
- Binding partners, no direction known: AKAP1 [BioGRID, HINT, HPRD, IntAct, Lit-BM-17, SPIKE; PMID 10413680, 10764601, 16642035, 24083380, 26496610, 33961781, 9065479, 12634056]; AKAP10 [HPRD, SPIKE; PMID 9326583, 16189514]; AKAP11 [BioGRID, HPRD; PMID 8621616, 10209101, 12672969, 9497389]; AKAP12 [HINT, HPRD, SPIKE; PMID 16642035, 35271311, 11316952, 12672969, 9497389]; AKAP13 [BioGRID, Cui2007, DIP, HINT, HPRD, Wang; PMID 1618839, 7929081, 15383279, 12672969]; AKAP14 [HINT, HPRD, HuRI; PMID 12475942, 33961781, 12672969, 9497389]; AKAP3 [BioGRID, HINT, HPRD, Lit-BM-17; PMID 10319321, 11278869, 11696326]; AKAP5 [DIP, HINT, HPRD, IntAct, SPIKE; PMID 1860836, 22343722, 16642035, 26496610, 31182485, 11557526, 12672969]; AKAP7 [HINT, HPRD, HuRI; PMID 27102985, 33961781, 12672969]; AKAP7 [HINT, HPRD, HuRI; PMID 27102985, 33961781, 12672969]; AKAP8 [BioGRID, HPRD, Wang; PMID 10601332, 9473338]; ARFGEF2 [HPRD, Lit-BM-17; PMID 12571360]; EZR [HINT, HPRD, SPIKE, Wang; PMID 10799517, 12080047, 16189514]; MAP2 [DIP, HPRD; PMID 2147685, 2561973, 2701845]; MYCBPAP [HPRD, SPIKE; PMID 12151104, 16189514]; RAB32 [HPRD, Lit-BM-17; PMID 12186851]; RUNX1T1 [HINT, HPRD, Lit-BM-17; PMID 11593431, 20708017]; SMAD3 [HPRD, NetPath, SPIKE, Wang; PMID 14966294]; SMAD4 [CancerCellMap, HPRD, NetPath, SPIKE, Wang; PMID 14966294]; WASF1 [HPRD, SPIKE; PMID 10970852]

Intercellular roles and location: intracellular, plasma membrane, receptor
NetPath pathways: Transforming growth factor beta (TGF-beta) receptor